SOX11 (SRY-box transcription factor 11)
Homo sapiens, TRRUST v2

Content: regulatory links found by sentence-based text mining and checked by hand

Activated targets (1):
- SPAST (spastin): PMID 22574173

Targets, direction not stated (1):
- TUBB3 (tubulin beta 3 class III): PMID 21124928
